EC 3.5.1.16: acetylornithine deacetylase (BRENDA)
Reaction: N2-Acetyl-L-ornithine + H2O = acetate + L-ornithine
Class: Hydrolases > Acting on carbon-nitrogen bonds, other than peptide bonds > In linear amides
Synonyms: acetylornithinase, AO, AOase, E. coli AO, NAO, enterobacterial AOase, N-acetylornithinase, arg-E encoded N-acetyl L-ornithine deacetylase, ArgE, argE-encoded N-acetyl-L-ornithine deacetylase, N(alpha)-acetyl-L-ornithine deacetylase, N-acetyl-L-ornithine deacetylase, N-acetylornithine deacetylase, N2-acetylornithine:N-acetylglutamate acetyltransferase, NAOGAcT, NAOD, NAO deacetylase, At4g17830
BRENDA pathways: arginine metabolism
KEGG pathways: Biosynthesis of secondary metabolites; Cysteine and methionine metabolism; Glyoxylate and dicarboxylate metabolism
MetaCyc pathways: L-arginine biosynthesis III (via N-acetyl-L-citrulline); L-ornithine biosynthesis I; S-(2-succinyl)-L-cysteine degradation

Protein in Escherichia coli: K-12; B; 160-37; ATCC9637 [Vogel 1956]; argE (P23908) (argE (P23908): K-12; argE (P23908): 160-37; argE (P23908): ATCC9637) [Boyen 1992]; K-12; K-37, UF121, UF121R, PAL123; 160-37; ATCC9637 [Meinnel 1992]; K-12; 160-37; ATCC9637 [Xu 2000, Javid-Majd 2000]; studied in [McGregor 2005, McGregor 2007, Tao 2012]; gene argE [Hlavacek 2014, McGregor 2013]
Natural substrates and products in Escherichia coli: N2-acety-L-ornithine + H2O -> L-ornithine + acetate (step in arginine biosynthesis) [Vogel 1956, Boyen 1992, Meinnel 1992, Xu 2000, Javid-Majd 2000]; N2-acetyl-L-ornithine + H2O -> acetate + L-ornithine [Hlavacek 2014]
Substrates and products in Escherichia coli: N-acetyl-DL-methionine + H2O -> methionine + acetate [Vogel 1956, Boyen 1992, Meinnel 1992, Javid-Majd 2000]; Nalpha-acetyl-L-ornithine + H2O -> L-ornithine + acetate [Vogel 1956, Boyen 1992, Meinnel 1992, Xu 2000, Javid-Majd 2000]; Nalpha-benzoyl-L-ornithine + H2O -> benzoate + ornithine [Meinnel 1992]; N-formyl-L-methionine + H2O -> L-methionine + formate [Javid-Majd 2000]; Nalpha-acetyl-DL-serine + H2O -> DL-serine + acetate [Javid-Majd 2000]; Nalpha-acetyl-L-alanine + H2O -> L-alanine + acetate [Javid-Majd 2000]; Nalpha-acetyl-L-asparagine + H2O -> L-asparagine + acetate [Javid-Majd 2000]; Nalpha-acetyl-L-cysteine + H2O -> L-cysteine + acetate [Javid-Majd 2000]; Nalpha-acetyl-L-glutamine + H2O -> L-glutamine + acetate [Javid-Majd 2000]; Nalpha-acetyl-L-leucine + H2O -> L-leucine + acetate [Javid-Majd 2000]; Nalpha-acetyl-L-lysine + H2O -> L-lysine + acetate [Javid-Majd 2000]; Nalpha-acetyl-L-methionine + H2O -> acetate + L-methionine [Javid-Majd 2000]; Nalpha-chloroacetylglycine + H2O -> glycine + chloroacetate [Javid-Majd 2000]; N2-acetyl-L-ornithine + H2O -> L-ornithine + acetate [McGregor 2005]; N-alpha-acetyl-L-ornithine + H2O -> ? [McGregor 2007]; N-acetyl-L-ornithine + H2O -> acetate + L-ornithine [Tao 2012]
Metals and ions in Escherichia coli: Co2+ (enzyme is a metalloprotein, activated by a Co2+ complex) [Vogel 1956, Boyen 1992, Javid-Majd 2000]; Co2+ (activity increases 8fold) [Vogel 1956, Boyen 1992, Javid-Majd 2000]; PO43- (activation) [Javid-Majd 2000]; Zn2+ (0.1 mM activity increases 2-fold, further increase in concentration results in inhibition) [Javid-Majd 2000]; Co2+ (34.3 kJ/mol activation energy) [McGregor 2005]; 90% of full activity upon addition of one metal ion [McGregor 2005]; Zn2+ (25.6 kJ/mol activation energy) [McGregor 2005]; Zn2+ (dependent) [McGregor 2007]; Co2+ (can substitute for Zn2+) [McGregor 2013]; Zn2+ (required, the enzyme binds two Zn(II) ions in non-interactive binding sites with Kd values for the first Zn(II) binding event of 0.0027 mM, whereas the observed Kd values for the second metal binding event in DapE is 0.051 mM) [McGregor 2013]
Activators (+) in Escherichia coli: glutathione [Vogel 1956]; phosphate [Javid-Majd 2000]
Inhibitors (-) in Escherichia coli: Cu2+ [Vogel 1956]; EDTA [Vogel 1956, Javid-Majd 2000]; Ni2+ [Vogel 1956]; p-chloromercuribenzoate [Vogel 1956]; Zn2+ [Vogel 1956]; 1,10-phenanthroline (zinc-specific chelator) [Javid-Majd 2000]; acetate (product inhibition) [Javid-Majd 2000]; NaF (linear uncompetitive inhibition) [Javid-Majd 2000]; ornithine (product inhibition) [Javid-Majd 2000]; [(2S,3R)-3-amino-2-hydroxy-4-phenylbutanoyl]leucine (bestatin, competitive inhibitor) [McGregor 2007]; 2-(acetylamino)-6-aminoheptanedioic acid [Hlavacek 2014]; 2-amino-6-[(4-carboxy-3,3-dimethylbutanoyl)amino]heptanedioic acid (slight inhibition) [Hlavacek 2014]; 2-amino-6-[(4-carboxy-3-methylbutanoyl)amino]heptanedioic acid (slight inhibition) [Hlavacek 2014]; 2-amino-6-[(4-carboxybutanoyl)amino]heptanedioic acid [Hlavacek 2014]; 2-amino-6-[[(2E)-4-methoxy-4-oxobut-2-enoyl]amino]heptanedioic acid (slight inhibition) [Hlavacek 2014]; mono-N-acyl derivatives of 2,6-diaminopimelic acid as enzyme inhibitors, overview. No inhibition by 2-amino-6-[(2-methylpropanoyl)amino]heptanedioic acid, 2-amino-6-(butanoylamino)heptanedioic acid, 2-amino-6-[(2,2-dimethylpropanoyl)amino]heptanedioic acid, 2-amino-6-(pentanoylamino)heptanedioic acid, 2-amino-6-(benzoylamino)heptanedioic acid, 2-amino-6-[(4-carboxybutanoyl)amino]heptanedioic acid, 2-amino-6-[(4-carboxy-2,2,3,3-tetrafluorobutanoyl)amino]heptanedioic acid, 2-amino-6-[(3-ethoxy-3-oxopropanoyl)amino]heptanedioic acid, and 2-amino-6-[[(2R)-4-methoxy-2-methylpent-4-enoyl]amino]heptanedioic acid [Hlavacek 2014]
Ki in Escherichia coli: 0.067 mM for [(2S,3R)-3-amino-2-hydroxy-4-phenylbutanoyl]leucine [McGregor 2007]
IC50 in Escherichia coli: 0.48 mM for 2-(acetylamino)-6-aminoheptanedioic acid (pH 7.5, 25°C) [Hlavacek 2014]; 1.28 mM for 2-amino-6-[[(2E)-4-methoxy-4-oxobut-2-enoyl]amino]heptanedioic acid (pH 7.5, 25°C) [Hlavacek 2014]; 2.11 mM for 2-amino-6-[(4-carboxy-3,3-dimethylbutanoyl)amino]heptanedioic acid (pH 7.5, 25°C) [Hlavacek 2014]; 2.63 mM for 2-amino-6-[(4-carboxybutanoyl)amino]heptanedioic acid (pH 7.5, 25°C) [Hlavacek 2014]
KM in Escherichia coli: 1.56 mM for acetylornithine [Meinnel 1992]; 0.81 mM for Nalpha-acetyl-L-methionine [Javid-Majd 2000]; 1 mM for Nalpha-acetyl-L-alanine [Javid-Majd 2000]; 1.3 mM for Nalpha-Acetyl-L-ornithine (in presence of Co2+ or Ni2+) [Javid-Majd 2000]; 2 mM for N-formyl-L-methionine [Javid-Majd 2000]; 2.2 mM for acetylornithine (in presence of Mg2+) [Javid-Majd 2000]; 2.4 mM for Nalpha-acetyl-L-glutamine [Javid-Majd 2000]; 2.5 mM for Nalpha-Acetyl-L-ornithine [Javid-Majd 2000]; 3.8 mM for Nalpha-Acetyl-L-ornithine (in presence of Cd2+) [Javid-Majd 2000]; 4.1 mM for Nalpha-acetyl-L-lysine [Javid-Majd 2000]; 6.7 mM for Nalpha-acetyl-DL-serine [Javid-Majd 2000]; 7 mM for Nalpha-acetyl-L-leucine [Javid-Majd 2000]; 7 mM for Nalpha-chloroacetylglycine [Javid-Majd 2000]; 7.2 mM for Nalpha-Acetyl-L-ornithine (in presence of Zn2+) [Javid-Majd 2000]; 8.3 mM for Nalpha-acetyl-L-asparagine [Javid-Majd 2000]; 13 mM for Nalpha-acetyl-L-cysteine [Javid-Majd 2000]; 0.8 mM for N2-Acetyl-L-ornithine (incubation with Zn2+) [McGregor 2005]; 1.2 mM for N2-Acetyl-L-ornithine (incubation with Co2+) [McGregor 2005]; 0.8 mM for N-alpha-acetyl-L-ornithine (in 50 mM Chelex-100 treated sodium phosphate buffer, pH 7.5, at 25°C, in the presence of Mn2+ or Zn2+) [McGregor 2007]; 1.2 mM for N-alpha-acetyl-L-ornithine (in 50 mM Chelex-100 treated sodium phosphate buffer, pH 7.5, at 25°C, in the presence of Co2+) [McGregor 2007]; 0.8 mM for N-acetyl-L-ornithine (in the presence of one equivalent of Zn(II), pH 7.5, 25°C) [Tao 2012]; 1.2 mM for N-acetyl-L-ornithine (in the presence of one equivalent of Co(II), pH 7.5, 25°C) [Tao 2012]
kcat in Escherichia coli: 1600 s-1 for N2-Acetyl-L-ornithine (in the presence of Zn2+) [McGregor 2005]; 3800 s-1 for N2-Acetyl-L-ornithine (in the presence of Co2+) [McGregor 2005]; 550 s-1 for N-alpha-acetyl-L-ornithine (in 50 mM Chelex-100 treated sodium phosphate buffer, pH 7.5, at 25°C, in the presence of Mn2+) [McGregor 2007]; 1600 s-1 for N-alpha-acetyl-L-ornithine (in 50 mM Chelex-100 treated sodium phosphate buffer, pH 7.5, at 25°C, in the presence of Zn2+) [McGregor 2007]; 3800 s-1 for N-alpha-acetyl-L-ornithine (in 50 mM Chelex-100 treated sodium phosphate buffer, pH 7.5, at 25°C, in the presence of Co2+) [McGregor 2007]; 1600 s-1 for N-acetyl-L-ornithine (in the presence of one equivalent of Zn(II), pH 7.5, 25°C) [Tao 2012]; 3800 s-1 for N-acetyl-L-ornithine (in the presence of one equivalent of Co(II), pH 7.5, 25°C) [Tao 2012]
Specific activity in Escherichia coli: 800 µmol/min/mg [Vogel 1956]; 87.1 µmol/min/mg [Meinnel 1992]; 2000 µmol/min/mg (2 mM N2-acetyl-L-ornithine at 25 °C and pH 7.5) [McGregor 2005]
Function in Escherichia coli: three-dimensional homologic structure, molecular modeling using the X-ray crystal structure of the DapE from Haemophilus influenzae, PDB ID 3IC1, as template, overview [McGregor 2013]
Variants in Escherichia coli: H355A (site-directed mutagenesis, the mutation affects a key aspect of the active site of the enzyme, i.e. metal cofactor binding. The mutant contains no Zn2+ ions but requires Zn2+ for activity, decrease in activity of H355A due to a 380fold decrease in kcat. The catalytic efficiency for the Co(II)-loaded H355A mutant enzyme is about 160fold less than the Co(II)-loaded wild-type enzyme) [McGregor 2013]; H355K (site-directed mutagenesis) [McGregor 2013]; H80A (site-directed mutagenesis) [McGregor 2013]; H80K (site-directed mutagenesis) [McGregor 2013]
Subunits in Escherichia coli: dimer (2 * 43000, SDS-PAGE) [Boyen 1992]; dimer [Meinnel 1992]; octamer (8 * 42000, theoretical calculation) [McGregor 2005]; tetramer (4 * 42000, assembles the majority of ArgE) [McGregor 2005]; x * 42350, calculated, corresponds to SDS-PAGE analysis [Tao 2012]
Molecular weight in Escherichia coli: 42320 Da (calculated polypeptide, corresponding to AO nucleotide sequence) [Boyen 1992]; 43000 Da (gel filtration) [Boyen 1992]; 100000 Da (native enzyme, gel filtration) [Boyen 1992]; 42000 Da (pure NAO, SDS-PAGE) [Meinnel 1992]; 42350 Da (calculated polypeptide, corresponding to AO nucleotide sequence) [Meinnel 1992]; 52000 Da (SDS-PAGE) [Meinnel 1992]; 62000 Da (gel filtration) [Meinnel 1992]; 77000 Da (nondenaturing PAGE) [Meinnel 1992]; 42350 Da (deduced from nucleotide sequence of argE gene) [Javid-Majd 2000]; 42350 Da (electrospray ionization mass spectrometry) [Javid-Majd 2000]; 43000 Da [Javid-Majd 2000]; 42000 Da (4 * 42000, assembles the majority of ArgE) [McGregor 2005]; 42000 Da (8 * 42000, theoretical calculation) [McGregor 2005]; 170000 Da (non-denaturing PAGE) [McGregor 2005]; 42350 Da (calculated from amino acid sequence) [McGregor 2007]; 42350 Da (x * 42350, calculated, corresponds to SDS-PAGE analysis) [Tao 2012]
pH optimum in Escherichia coli: 7 [Vogel 1956, Javid-Majd 2000]; 7.5 (assay at) [Hlavacek 2014, McGregor 2013]
pH range in Escherichia coli: 6-8 [Vogel 1956]; 5.3-8.7 [Javid-Majd 2000]
Temperature optimum in Escherichia coli: 25 °C (transformed with plasmid pC-28 harboring argE from strain 2693) [Xu 2000]; 40 °C [Xu 2000]; 25 °C (assay at) [Hlavacek 2014]
Temperature range in Escherichia coli: 20-45 °C [McGregor 2005]
Thermal stability in Escherichia coli: 20-45 °C (50 mM Chelex 100 treated phosphate buffer at pH 7.5) [McGregor 2005]; 15-55 °C [McGregor 2007]
Cloning in Escherichia coli: argE gene encoding enzyme cloned and sequenced, M13 [Boyen 1992]; plasmid pMC7 [Meinnel 1992]; Escherichia coli transformed with pTrc99A + pC-28 containing argE, lambdaZAP library from 2674 [Xu 2000]; PCR-amplified argE, cloned and expressed [Javid-Majd 2000]; gene argE, recombinant expression of wild-type and mutant enzymes in Escherichia coli strain BL21, wild-type and mutant H355A are soluble, the other mutants are insoluble [McGregor 2013]
Purification in Escherichia coli: 550-fold [Boyen 1992]; purification of recombinant enzyme [Javid-Majd 2000]; fast-flow Q-Sepharose column chromatography [McGregor 2005]
Renaturation in Escherichia coli: refolding of mutants H355K, H80A, and H80K from inclusion bodies after recombinant expression in Escherichia coli strain BL21 is not sucessfull [McGregor 2013]
Application in Escherichia coli: medicine (enzymatic target for a novel set of antibiotics) [McGregor 2005]
Names used in Escherichia coli: E. coli AO [Boyen 1992]; NAO [Meinnel 1992]; AOase [Xu 2000]; enterobacterial AOase [Xu 2000]; arg-E encoded N-acetyl L-ornithine deacetylase [McGregor 2005]; ArgE [McGregor 2005, McGregor 2007, Hlavacek 2014, McGregor 2013]; argE-encoded N-acetyl-L-ornithine deacetylase [McGregor 2007]; N-acetyl-L-ornithine deacetylase [Tao 2012, McGregor 2013]

Protein in Bacillus subtilis: studied in [Hlavacek 2010]
Inhibitors (-) in Bacillus subtilis: 3-(ethylamino)piperidin-2-one [Hlavacek 2010]; synthesis and inhibitory potencies of a series of Nalpha-acyl/alkyl and Nalpha-alkoxycarbonyl derivatives of D- and L-ornithinie, overview. Minimal inhibitory concentrations of inhibitors in bacteria growth inhibition studies, overview [Hlavacek 2010]; N2-(2,2-dimethylpropanoyl)-L-ornithine [Hlavacek 2010]; N2-(2-methylpropanoyl)-L-ornithine [Hlavacek 2010]; N2-(ethoxycarbonyl)-L-ornithine (weak inhibition) [Hlavacek 2010]; N2-(methoxycarbonyl)-L-ornithine [Hlavacek 2010]; N2-(propoxycarbonyl)-L-ornithine [Hlavacek 2010]; N2-(tert-butoxycarbonyl)-L-ornithine [Hlavacek 2010]; N2-(trifluoroacetyl)-L-ornithine (weak inhibition) [Hlavacek 2010]; N2-acetyl-D-ornithine (weak inhibition) [Hlavacek 2010]; N2-butanoyl-L-ornithine [Hlavacek 2010]; N2-chloroacetyl-L-ornithine [Hlavacek 2010]; N2-dichloroacetyl-L-ornithine [Hlavacek 2010]; N2-ethyl-L-ornithine [Hlavacek 2010]; N2-propanoyl-L-ornithine [Hlavacek 2010]; N2-trichloroacetyl-D-ornithine [Hlavacek 2010]; N2-trichloroacetyl-L-ornithine [Hlavacek 2010]; N2-[(propan-2-yloxy)carbonyl]-L-ornithine [Hlavacek 2010]; N2-[[(2-methylpentan-2-yl)oxy]carbonyl]-L-ornithine [Hlavacek 2010]
IC50 in Bacillus subtilis: 0.085 mM for N2-chloroacetyl-L-ornithine (pH 7.5, 25°C) [Hlavacek 2010]; 0.2 mM for N2-(trifluoroacetyl)-L-ornithine (pH 7.5, 25°C) [Hlavacek 2010]; 0.25 mM for N2-(ethoxycarbonyl)-L-ornithine (pH 7.5, 25°C) [Hlavacek 2010]; 0.32 mM for N2-trichloroacetyl-D-ornithine (pH 7.5, 25°C) [Hlavacek 2010]; 0.34 mM for N2-dichloroacetyl-L-ornithine (pH 7.5, 25°C) [Hlavacek 2010]; 0.41 mM for N2-acetyl-D-ornithine (pH 7.5, 25°C) [Hlavacek 2010]; 0.42 mM for N2-butanoyl-L-ornithine (pH 7.5, 25°C) [Hlavacek 2010]; 0.45 mM for N2-trichloroacetyl-L-ornithine (pH 7.5, 25°C) [Hlavacek 2010]; 0.54 mM for N2-(tert-butoxycarbonyl)-L-ornithine (pH 7.5, 25°C) [Hlavacek 2010]; 0.71 mM for N2-(propoxycarbonyl)-L-ornithine (pH 7.5, 25°C) [Hlavacek 2010]; 0.76 mM for N2-propanoyl-L-ornithine (pH 7.5, 25°C) [Hlavacek 2010]; 1.01 mM for N2-(methoxycarbonyl)-L-ornithine (pH 7.5, 25°C) [Hlavacek 2010]; 1.16 mM for N2-[[(2-methylpentan-2-yl)oxy]carbonyl]-L-ornithine (pH 7.5, 25°C) [Hlavacek 2010]; 1.21 mM for N2-(2-methylpropanoyl)-L-ornithine (pH 7.5, 25°C) [Hlavacek 2010]; 1.4 mM for N2-[(propan-2-yloxy)carbonyl]-L-ornithine (pH 7.5, 25°C) [Hlavacek 2010]; 2.5 mM for 3-(ethylamino)piperidin-2-one (pH 7.5, 25°C) [Hlavacek 2010]; 2.7 mM for N2-ethyl-L-ornithine (pH 7.5, 25°C) [Hlavacek 2010]; 5.4 mM for N2-(2,2-dimethylpropanoyl)-L-ornithine (about, pH 7.5, 25°C) [Hlavacek 2010]
Names used in Bacillus subtilis: ArgE [Hlavacek 2010]; N(alpha)-acetyl-L-ornithine deacetylase [Hlavacek 2010]

Protein in Arabidopsis thaliana: At4g17830 (Q9C5C4) (gene atnaod or At4g17830) [Molesini 2015]; At4g17830 (Q9C5C4) [Molesini 2017]
Natural substrates and products in Arabidopsis thaliana: N2-acetyl-L-ornithine + H2O -> acetate + L-ornithine [Molesini 2015]; N2-acetyl-L-ornithine + H2O -> acetate + L-ornithine (the enzyme controls ornithine biosynthesis via a linear pathway with downstream effects on polyamine levels. The role of this enzyme is relevant for the reproductive development of Arabidopsis thaliana, probably contributing to ensure the optimal balance between cellular C and N metabolism necessary for flowering and fruit setting) [Molesini 2017]
Substrates and products in Arabidopsis thaliana: N2-acetyl-L-ornithine + H2O -> acetate + L-ornithine [Molesini 2017]
KM in Arabidopsis thaliana: 2.08 mM for N2-Acetyl-L-ornithine (25°C, pH not specified in the publication) [Molesini 2017]
kcat in Arabidopsis thaliana: 2116 s-1 for N2-Acetyl-L-ornithine (25°C, pH not specified in the publication) [Molesini 2017]
kcat/KM in Arabidopsis thaliana: 1020 mM-1 s-1 for N2-Acetyl-L-ornithine (25°C, pH not specified in the publication) [Molesini 2017]
Function in Arabidopsis thaliana: malfunction (ornithine depletion is associated with altered levels of putrescine and spermine. Reduced AtNAOD expression results in alterations at the reproductive level, causing early flowering and impaired fruit setting) [Molesini 2015]; physiological function (involvement of N-acetylornithine deacetylase from Arabidopsis thaliana in flowering and fruit development, the enzyme is associated with ovule development, overview. The enzyme contributes to the regulation of ornithine levels in plant cells) [Molesini 2015]; physiological function (the enzyme controls ornithine biosynthesis via a linear pathway with downstream effects on polyamine levels. The role of this enzyme is relevant for the reproductive development of Arabidopsis thaliana, probably contributing to ensure the optimal balance between cellular C and N metabolism necessary for flowering and fruit setting) [Molesini 2017]
Source tissue in Arabidopsis thaliana: bolting stage [Molesini 2015]; flower [Molesini 2015]; fruit [Molesini 2015]; inflorescence [Molesini 2015]; the enzyme expression is mainly localized to unfertilized ovules present in flowers after anthesis and in green siliques, no enzyme expression in vegetative organs, e.g. root and leaf, quantitative reverse transcription-PCR expression analysis. The highest expression is detected in green siliques, tissue- and development-specific expression pattern, overview [Molesini 2015]; plant ovule (highest enzyme level in unfertilized ovules) [Molesini 2015]; silique (green) [Molesini 2015]
Variants in Arabidopsis thaliana: downregulation of the putative Arabidopsis thaliana NAOD gene by using AtNAOD-silenced (sil#17) and T-DNA insertional mutant (atnaod) plants [Molesini 2015]
Cloning in Arabidopsis thaliana: gene At4g17830, located on chromosome IV and organized into nine exons, which encodes two putative isozymes, UniProt IDs F4JPZ7 and Q9C5C4, sequence comparison and phylogenetic analysis [Molesini 2015]
Names used in Arabidopsis thaliana: N-acetylornithine deacetylase [Molesini 2015]; N2-acetylornithine:N-acetylglutamate acetyltransferase [Molesini 2015]; NAOD [Molesini 2015, Molesini 2017]; NAOGAcT [Molesini 2015]; ArgE [Molesini 2017]; At4g17830 [Molesini 2017]

Protein in Sinorhizobium meliloti: argE (Q92Y75) [Hernandez 2015]
Natural substrates and products in Sinorhizobium meliloti: N2-acetyl-L-ornithine + H2O -> acetate + L-ornithine [Hernandez 2015]
Metals and ions in Sinorhizobium meliloti: CoCl2 (metal ion removal from the purified Sumo-ArgE decreases enzyme activity by nearly 90% in reactions without added CoCl2 in comparison with those containing 0.2 mM CoCl2) [Hernandez 2015]; MnCl2 (metal ion removal from the purified Sumo-ArgE decreases enzyme activity by nearly 90% in reactions without added CoCl2 in comparison with those containing 0.2 mM CoCl2. MnCl2 (0.2 mM) added to the reaction in place of CoCl2 restores activity to about 40 % of that seen with CoCl2) [Hernandez 2015]
Inhibitors (-) in Sinorhizobium meliloti: arginine [Hernandez 2015]
KM in Sinorhizobium meliloti: 4 mM for N2-Acetyl-L-ornithine (pH 8.0, 30°C) [Hernandez 2015]
Function in Sinorhizobium meliloti: malfunction (inactivation of argE gene does not cause arginine auxotrophy or marked growth defects) [Hernandez 2015]
pH optimum in Sinorhizobium meliloti: 8 (assay at) [Hernandez 2015]
Temperature optimum in Sinorhizobium meliloti: 30 °C (assay at) [Hernandez 2015]
Cloning in Sinorhizobium meliloti: expression in Escherichia coli K-12. Because the purified 6His-Sumo-ArgE loses all activity following removal of the affinity tag, it is not possible to characterize the tag-free enzyme [Hernandez 2015]
Purification in Sinorhizobium meliloti: because the purified 6His-Sumo-ArgE loses all activity following removal of the affinity tag, it is not possible to characterize the tag-free enzyme [Hernandez 2015]
Names used in Sinorhizobium meliloti: ArgE [Hernandez 2015]; N-acetylornithine deacetylase [Hernandez 2015]; NAO deacetylase [Hernandez 2015]

Protein in Saccharolobus solfataricus: studied in [Van de Casteele 1990]
Substrates and products in Saccharolobus solfataricus: N2-acetyl-L-ornithine + H2O -> acetate + L-ornithine [Van de Casteele 1990]
Specific activity in Saccharolobus solfataricus: 0.13 µmol/min/mg (pH 8.0, 70°C, activity in cell culture in minimal growth medium with 20 mM glucose and 5 mM NH4+) [Van de Casteele 1990]; 0.15 µmol/min/mg (pH 8.0, 70°C, activity in cell culture in growth medium with 0.2% yeast extract) [Van de Casteele 1990]
Function in Saccharolobus solfataricus: metabolism (Sulfolobus solfataricus lacks ornithine acetyltransferase and thus forms N-acetylglutamate exclusively via the energetically less favourable reaction catalysed by N-acetylglutamate synthase, investing 1 mol of acetyl CoA per mol of N-acetyl intermediate synthesized) [Van de Casteele 1990]
Expression in Saccharolobus solfataricus: no repression by arginine [Van de Casteele 1990]
pH optimum in Saccharolobus solfataricus: 8 (assay at) [Van de Casteele 1990]
Temperature optimum in Saccharolobus solfataricus: 70 °C (assay at) [Van de Casteele 1990]
Names used in Saccharolobus solfataricus: acetylornithinase [Van de Casteele 1990]

Protein in Escherichia coli 160-37: 160-37 [Vogel 1956, Meinnel 1992, Xu 2000, Javid-Majd 2000]
Natural substrates and products in Escherichia coli 160-37: N2-acety-L-ornithine + H2O -> L-ornithine + acetate (step in arginine biosynthesis) [Vogel 1956, Meinnel 1992, Xu 2000]
Substrates and products in Escherichia coli 160-37: N-acetyl-DL-methionine + H2O -> methionine + acetate [Vogel 1956, Meinnel 1992, Javid-Majd 2000]; Nalpha-acetyl-L-ornithine + H2O -> L-ornithine + acetate [Vogel 1956, Meinnel 1992, Xu 2000, Javid-Majd 2000]; Nalpha-benzoyl-L-ornithine + H2O -> benzoate + ornithine [Meinnel 1992]; N-formyl-L-methionine + H2O -> L-methionine + formate [Javid-Majd 2000]; Nalpha-acetyl-L-alanine + H2O -> L-alanine + acetate [Javid-Majd 2000]; Nalpha-acetyl-L-glutamine + H2O -> L-glutamine + acetate [Javid-Majd 2000]

Protein in Escherichia coli ATCC 9637: ATCC9637 [Vogel 1956, Meinnel 1992, Xu 2000, Javid-Majd 2000]
Natural substrates and products in Escherichia coli ATCC 9637: N2-acety-L-ornithine + H2O -> L-ornithine + acetate (step in arginine biosynthesis) [Vogel 1956, Meinnel 1992, Xu 2000]
Substrates and products in Escherichia coli ATCC 9637: N-acetyl-DL-methionine + H2O -> methionine + acetate [Vogel 1956, Meinnel 1992, Javid-Majd 2000]; Nalpha-acetyl-L-ornithine + H2O -> L-ornithine + acetate [Vogel 1956, Meinnel 1992, Xu 2000, Javid-Majd 2000]; Nalpha-benzoyl-L-ornithine + H2O -> benzoate + ornithine [Meinnel 1992]; N-formyl-L-methionine + H2O -> L-methionine + formate [Javid-Majd 2000]; Nalpha-acetyl-L-alanine + H2O -> L-alanine + acetate [Javid-Majd 2000]; Nalpha-acetyl-L-glutamine + H2O -> L-glutamine + acetate [Javid-Majd 2000]

Protein in Moritella profunda: psychrophilic Vibrionaceae [Xu 2000]
Natural substrates and products in Moritella profunda: N2-acety-L-ornithine + H2O -> L-ornithine + acetate (step in arginine biosynthesis) [Xu 2000]
Substrates and products in Moritella profunda: Nalpha-acetyl-L-ornithine + H2O -> L-ornithine + acetate [Xu 2000]
Cloning in Moritella profunda: Escherichia coli transformed with pTrc99A + pC-28 containing argE, lambdaZAP library from 2674 [Xu 2000]
Names used in Moritella profunda: AOase [Xu 2000]; enterobacterial AOase [Xu 2000]

Protein in Aerobacter sp. / Erwinia sp. / Klebsiella sp. / Proteus sp. / Salmonella sp. / Serratia sp. / Shigella sp.: studied in [Vogel 1956]
Natural substrates and products in Aerobacter sp. / Erwinia sp. / Klebsiella sp. / Proteus sp. / Salmonella sp. / Serratia sp. / Shigella sp.: N2-acety-L-ornithine + H2O -> L-ornithine + acetate (step in arginine biosynthesis) [Vogel 1956]
Substrates and products in Aerobacter sp. / Erwinia sp. / Klebsiella sp. / Proteus sp. / Salmonella sp. / Serratia sp. / Shigella sp.: N-acetyl-DL-methionine + H2O -> methionine + acetate [Vogel 1956]; Nalpha-acetyl-L-ornithine + H2O -> L-ornithine + acetate [Vogel 1956]

Protein in Escherichia coli B / ATCC 11303: B [Vogel 1956]
Natural substrates and products in Escherichia coli B / ATCC 11303: N2-acety-L-ornithine + H2O -> L-ornithine + acetate (step in arginine biosynthesis) [Vogel 1956]
Substrates and products in Escherichia coli B / ATCC 11303: N-acetyl-DL-methionine + H2O -> methionine + acetate [Vogel 1956]; Nalpha-acetyl-L-ornithine + H2O -> L-ornithine + acetate [Vogel 1956]

Protein in Saccharomyces sp.: studied in [Meinnel 1992]
Natural substrates and products in Saccharomyces sp.: N2-acety-L-ornithine + H2O -> L-ornithine + acetate (step in arginine biosynthesis) [Meinnel 1992]
Substrates and products in Saccharomyces sp.: N-acetyl-DL-methionine + H2O -> methionine + acetate [Meinnel 1992]; Nalpha-acetyl-L-ornithine + H2O -> L-ornithine + acetate [Meinnel 1992]

Protein in Moritella abyssi: psychrophilic Vibrionaceae [Xu 2000]
Natural substrates and products in Moritella abyssi: N2-acety-L-ornithine + H2O -> L-ornithine + acetate [Xu 2000]

Protein in Escherichia coli BL21 (DE3): studied in [McGregor 2005]
Substrates and products in Escherichia coli BL21 (DE3): N2-acetyl-L-ornithine + H2O -> L-ornithine + acetate [McGregor 2005]

Protein in Saccharolobus solfataricus P1: studied in [Van de Casteele 1990]
Substrates and products in Saccharolobus solfataricus P1: N2-acetyl-L-ornithine + H2O -> acetate + L-ornithine [Van de Casteele 1990]

Protein in Arabidopsis thaliana Col-0: At4g17830 (Q9C5C4) (gene atnaod or At4g17830) [Molesini 2015]
Natural substrates and products in Arabidopsis thaliana Col-0: N2-acetyl-L-ornithine + H2O -> acetate + L-ornithine [Molesini 2015]

Protein in Bacillus subtilis 168: studied in [Hlavacek 2010]

References:
[Vogel 1956] Vogel, H.J.; Bonner, D.M. Acetylornithinase of Escherichia coli: Partial purification and some properties (1956), J. Biol. Chem., 218, 97-106.
[Boyen 1992] Boyen, A.; Charlier, D.; Charlier, J.; Sakanyan, V.; Mett, I.; Glansdorff, N. Acetylornithine deacetylase, succinyldiaminopimelate desuccinylase and carboxypeptidase G2 are evolutionarily related (1992), Gene, 116, 1-6.
[Meinnel 1992] Meinnel, T.; Schmitt, E.; Mechulam, Y.; Blanquet, S. Structural and biochemical characterization of the Escherichia coli arg gene product (1992), J. Bacteriol., 174, 2323-2331.
[Xu 2000] Xu, Y.; Liang, Z.; Legrain, C.; Rueger, H.J.; Glansdorff, N. Evolution of arginine biosynthesis in the bacterial domain: Novel gene-enzyme relationships from psychrophilic Moritella strains (Vibrionaceae) and evolutionary significance of N-alpha-acetyl ornithinase (2000), J. Bacteriol., 182, 1609-1615.
[Javid-Majd 2000] Javid-Majd, F.; Blanchard, J.S. Mechanistic analysis of the argE-encoded N-acetylornithine deacetylase (2000), Biochemistry, 39, 1285-1293.
[McGregor 2005] McGregor, W.C.; Swierczek, S.I.; Bennett, B.; Holz, R.C. argE-encoded N-acetyl-L-ornithine deacetylase from Escherichia coli contains a dinuclear metalloactive site (2005), J. Am. Chem. Soc., 127, 14100-14107.
[McGregor 2007] McGregor, W.C.; Swierczek, S.I.; Bennett, B.; Holz, R.C. Characterization of the catalytically active Mn(II)-loaded argE-encoded N-acetyl-L-ornithine deacetylase from Escherichia coli (2007), J. Biol. Inorg. Chem., 12, 603-613.
[Hlavacek 2010] Hlavacek, J.; Picha, J.; Vanek, V.; Jiracek, J.; Slaninova, J.; Fucik, V.; Budesinsky, M.; Gilner, D.; Holz, R.C. Inhibitors of N(alpha)-acetyl-L-ornithine deacetylase: synthesis, characterization and analysis of their inhibitory potency (2010), Amino Acids, 38, 1155-1164.
[Tao 2012] Tao, Y.; Shokes, J.; McGregor, W.; Scott, R.; Holz, R. Structural characterization of Zn(II)-, Co(II)-, and Mn(II)-loaded forms of the argE-encoded N-acetyl-L-ornithine deacetylase from Escherichia coli (2012), J. Inorg. Biochem., 111, 157-163.
[Van de Casteele 1990] Van de Casteele, M.; Demarez, M.; Legrain, C.; Glansdorff, N.; Pierard, A. Pathways of arginine biosynthesis in extreme thermophilic archaeo- and eubacteria (1990), J. Gen. Microbiol., 136, 1177-1183.
[Hlavacek 2014] Hlavacek, J.; Vitovcova, M.; Sazelova, P.; Picha, J.; Vanek, V.; Budesinsky, M.; Jiracek, J.; Gillner, D.M.; Holz, R.C.; Miksik, I.; Kasicka, V. Mono-N-acyl-2,6-diaminopimelic acid derivatives: analysis by electromigration and spectroscopic methods and examination of enzyme inhibitory activity (2014), Anal. Biochem., 467, 4-13.
[Molesini 2015] Molesini, B.; Mennella, G.; Martini, F.; Francese, G.; Pandolfini, T. Involvement of the putative N-acetylornithine deacetylase from Arabidopsis thaliana in flowering and fruit development (2015), Plant Cell Physiol., 56, 1084-1096.
[McGregor 2013] McGregor, W.C.; Gillner, D.M.; Swierczek, S.I.; Liu, D.; Holz, R.C. Identification of a histidine metal ligand in the argE-encoded N-acetyl-L-ornithine deacetylase from Escherichia coli (2013), SpringerPlus, 2, 482.
[Hernandez 2015] Hernandez, V.M.; Girard, L.; Hernandez-Lucas, I.; Vazquez, A.; Ortiz-Ortiz, C.; Diaz, R.; Dunn, M.F. Genetic and biochemical characterization of arginine biosynthesis in Sinorhizobium meliloti 1021 (2015), Microbiology, 161, 1671-1682 .
[Molesini 2017] Molesini, B.; Zanzoni, S.; Mennella, G.; Francese, G.; Losa, A.; L Rotino, G.; Pandolfini, T. The Arabidopsis N-acetylornithine deacetylase controls ornithine biosynthesis via a linear pathway with downstream effects on polyamine levels (2017), Plant Cell Physiol., 58, 130-144 .